SynGO synapse annotation of Shroom4
Organism: Rattus norvegicus
Type: Gene Ontology causal activity model
Rationale: Fig. 1a To explore the role(s) of Shrm4 in neurons, we searched for binding partners using yeast two-hybrid (Y2H) screening. The PDZ domain of Shrm4 (residues 1-91; Fig. 1a) was selected as the bait to screen against an adult human brain cDNA library, as this domain participates in protein-protein interactions. Twenty positive cDNA clones were isolated; six of these encoded a 100 amino acids stretch of the C-terminal tail of GABAB1 present in both splice variants B1a and B1b, which differ by the inclusion of two Sushi domains in the N terminus only in GABAB1a (refs 12,14) (Fig. 1a) Fig. 1h, Supplementary Fig. 2c We extended this approach to neurons, transfecting Scrambled, shRNA#1, shRNA#2 or Rescue constructs at 8DIV for later analysis of surface levels of GABAB1 at 18DIV. Interestingly, both shRNAs reduced surface levels of GABAB1 that can be rescued by the re-expression of Shrm4 (Fig. 1h, full neurons in Supplementary Fig. 2c). Fig. 1i We next used lentiviral delivery to corroborate our immunostaining results. For this we used cell surface biotinylation assays for GABABRs (Fig. 1i). Shrm4 knockdown reduced surface expression of GABABRs without affecting the total expression of GABABRs or the total and surface expression of GABAAR a1 subunits used as negative controls (Fig. 1i). Thus, Shrm4 is important for GABAB1 trafficking in neurons. Fig. 4d GABABRs activate G protein-coupled inwardly-rectifying K+ channels, generating slow inhibitory postsynaptic currents (IPSCs). As Shrm4 regulates GABABR dendritic cell surface number, we examined K+ currents induced by the GABABR agonist baclofen (10-100 mM) on 14DIV hippocampal neurons transfected at 7DIV with either GFP-coexpressing knockdown shRNA#1 or scrambled#1 or p150-cc1. Peak K+ current densities (pA/pF) were lower in Shrm4-silenced and dynein-inhibited neurons compared with scrambled controls (Fig. 4d), consistent with a reduced number of dendritic GABABRs. Fig. 4f Whole-cell Kþ currents evoked by baclofen in the CA1 of acute slices from injected animals were significantly reduced by Shrm4 knockdown compared with scrambled controls (Fig. 4f). The injection of AAV5-shRNA#2 induced similar reductions in K+ current confirming the specificity of our results. Thus, Shrm4 silencing reduces functional GABABR responses in vitro and in vivo, in accord with a reduced number of surface dendritic GABABRs. Fig. 5a, b, Supplementary Fig. 10e Shrm4 silencing in vivo affects hippocampal tonic inhibition For cells expressing Shrm4-shRNA#1, both current and noise variance were reduced compared with controls (Fig. 5b). By contrast, GABAAR-mediated mIPSCs in DGGCs were unaffected (Supplementary Fig. 10e), indicating that Shrm4 specifically regulates d subunit-containing GABAAR-mediated responses. Interestingly, co-immunoprecipitation using brain extracts and monoclonal anti-GABAAR d subunit revealed that GABABRs and d-subunit-containing GABAARs co-associate. By contrast, the synaptic GABAAR g2 subunit37 was absent (Fig. 5f). Thus, by controlling postsynaptic GABABRs, Shrm4 is also able to regulate tonic inhibition mediated by delta subunit-containing GABAARs.. Experimental description: From M&M Primary hippocampal neurons were prepared from Wistar E18 rat brains and plated onto coverslips coated with poly-D-lysine (0.25 mg/ml) at 75,000 per well for immunochemistry, or 300,000 per well for GST pull-down, co-immunoprecipitation and lentivirus infection

Annotated activities:
1. activity of Shroom4 [PMID 28262662]
   part of: regulation of postsynaptic membrane neurotransmitter receptor levels [PMID 28262662]

Gene products: Shroom4